MNXR109156: tetrahydrocorticosterone:NADP+ 11-oxidoreductase

Reaction: H(+) (MNXM1) + 3alpha,21-Dihydroxy-5beta-pregnane-11,20-dione (MNXM2612) + NADPH (MNXM738702) = NADP(+) (MNXM5) + Tetrahydrocorticosterone (MNXM734405)
Mass and charge balanced.
Compounds:
- H(+) (MNXM1; mnx:PROTON), H, charge 1, SMILES [H+]
- 3alpha,21-Dihydroxy-5beta-pregnane-11,20-dione (MNXM2612; keggC:C05478), C21H32O4, charge 0, SMILES C[C@]12CC[C@@H](O)C[C@H]1CC[C@H]1[C@@H]3CC[C@H](C(=O)CO)[C@@]3(C)CC(=O)[C@@H]12
- NADPH (MNXM738702; chebi:57783), C21H26N7O17P3, charge -4, SMILES NC(=O)C1=CN([C@@H]2O[C@H](COP(=O)([O-])OP(=O)([O-])OC[C@H]3O[C@@H](N4C=NC5=C4N=CN=C5N)[C@H](OP(=O)([O-])[O-])[C@@H]3O)[C@@H](O)[C@H]2O)C=CC1
- NADP(+) (MNXM5; chebi:58349), C21H25N7O17P3, charge -3, SMILES NC(=O)C1=CC=C[N+]([C@@H]2O[C@H](COP(=O)([O-])OP(=O)([O-])OC[C@H]3O[C@@H](N4C=NC5=C4N=CN=C5N)[C@H](OP(=O)([O-])[O-])[C@@H]3O)[C@@H](O)[C@H]2O)=C1
- Tetrahydrocorticosterone (MNXM734405; chebi:9481), C21H34O4, charge 0, SMILES C[C@]12CC[C@@H](O)C[C@H]1CC[C@@H]1[C@@H]2[C@@H](O)C[C@]2(C)[C@@H](C(=O)CO)CC[C@@H]12
EC numbers: 1.1.1.146 (11beta-hydroxysteroid dehydrogenase)

The same reaction in each source database:
- KEGG R04840 (tetrahydrocorticosterone:NADP+ 11-oxidoreductase): Tetrahydrocorticosterone + NADP+ <=> 3alpha,21-Dihydroxy-5beta-pregnane-11,20-dione + NADPH + H+
- ModelSEED rxn03310 (Tetrahydrocorticosterone:NADP+ 11-oxidoreductase; R04840): NADP + Tetrahydrocorticosterone = NADPH + H+ + 5beta-Pregnane-3alpha,21-diol-11,20-dione
